Reaction: UDP (MNXM1102128) + a beta-D-galactosyl-(1->4)-N-acetyl-beta-D-glucosaminyl derivative (MNXM730686) = UDP-alpha-D-galactose (MNXM1104754) + an N-acetyl-beta-D-glucosaminyl derivative (MNXM731263)
Not balanced or not checked.
Compounds:
- UDP (MNXM1102128; chebi:58223), C9H11N2O12P2, charge -3, SMILES O=C1C=CN([C@@H]2O[C@H](COP(=O)([O-])OP(=O)([O-])[O-])[C@@H](O)[C@H]2O)C(=O)N1
- a beta-D-galactosyl-(1->4)-N-acetyl-beta-D-glucosaminyl derivative (MNXM730686; chebi:133507), C14H24NO11*, charge 0, SMILES [*]O[C@@H]1O[C@H](CO)[C@@H](O[C@@H]2O[C@H](CO)[C@H](O)[C@H](O)[C@H]2O)[C@H](O)[C@H]1NC(C)=O
- UDP-alpha-D-galactose (MNXM1104754; chebi:66914), C15H22N2O17P2, charge -2, SMILES O=C1C=CN([C@@H]2O[C@H](COP(=O)([O-])OP(=O)([O-])O[C@H]3O[C@H](CO)[C@H](O)[C@H](O)[C@H]3O)[C@@H](O)[C@H]2O)C(=O)N1
- an N-acetyl-beta-D-glucosaminyl derivative (MNXM731263; chebi:61631), C8H14NO6*, charge 0, SMILES [*]O[C@@H]1O[C@H](CO)[C@@H](O)[C@H](O)[C@H]1NC(C)=O

The same reaction in each source database:
- MetaCyc: UDP-alpha-D-galactose + an N-acetyl-beta-D-glucosaminyl-R => a type 2 histo-blood group antigen precursor disaccharide + H+ + UDP
- Rhea: an N-acetyl-beta-D-glucosaminyl derivative + UDP-alpha-D-galactose = a beta-D-galactosyl-(1->4)-N-acetyl-beta-D-glucosaminyl derivative + UDP + H(+)

Names: beta-N-acetylglucosaminylglycopeptide beta-1,4-galactosyltransferase
EC numbers: 2.4.1.38 (beta-N-acetylglucosaminylglycopeptide beta-1,4-galactosyltransferase)
Source identifiers: MetaCyc 2.4.1.38-RXN, Rhea 22932
MetaNetX MNXR115145
